CMP-N-acetylneuraminate biosynthesis I (eukaryotes)

Source: MetaCyc pathway diagram

Processes:
1. N-acetyl-D-mannosamine + ATP => H+ + ADP + N-acetyl-D-mannosamine 6-phosphate
   catalysed by: NanK; NanK (needs or is activated by Mg2+); GNE
2. H2O + N-acetyl-D-mannosamine 6-phosphate + phosphoenolpyruvate => N-acetyl-β-neuraminate 9-phosphate + phosphate
   catalysed by: N-acetylneuraminate 9-phosphate synthase (needs or is activated by Fe2+, Ni2+, Mn2+, Mg2+) (inhibited by 5,5'-dithio-bis-2-nitrobenzoate, N-ethylmaleimide); sialic acid synthase; N-acetylneuraminate 9-phosphate synthase
3. N-acetyl-β-neuraminate 9-phosphate + H2O => phosphate + N-acetyl-β-neuraminate
   catalysed by: N-acetylneuraminate-9-phosphate phosphatase (needs or is activated by Mg2+) (inhibited by Ca2+, vanadate, N-acetylneuraminate); N-acetylneuraminate-9-phosphatase (needs or is activated by Mg2+) (inhibited by vanadate, Ca2+, N-acetylneuraminate)
4. CTP + N-acetyl-β-neuraminate => CMP-N-acetyl-β-neuraminate + diphosphate
   catalysed by: NeuA; cytidine 5'-monophosphate N-acetylneuraminate synthetase (needs or is activated by Mg2+ [nucleus], Co2+ [nucleus], Ca2+ [nucleus], Mn2+ [nucleus], 2-mercaptoethanol [nucleus], L-dithiothreitol [nucleus]) (inhibited by CMP-N-acetyl-β-neuraminate [nucleus], Hg2+ [nucleus], Cu2+ [nucleus], 5,5'-dithio-bis-2-nitrobenzoate [nucleus], CDP [nucleus], Fe2+ [nucleus], N-ethylmaleimide [nucleus], GTP [nucleus], UTP [nucleus], dTTP [nucleus], ammonium sulfate [nucleus], ATP [nucleus], Zn2+ [nucleus], CMP [nucleus], p-hydroxymercuribenzoate [nucleus]); cytidine 5'-monophosphate N-acetylneuraminate synthetase
5. H2O + UDP-N-acetyl-α-D-glucosamine => UDP + H+ + N-acetyl-α-D-mannosamine
   catalysed by: GNE (inhibited by 2',3'-dialdehydo-UDP-α-D-N-acetylglucosamine, CMP-N-acetyl-β-neuraminate); NeuC; SiaA

Identifier: PWY-6138
